Caption: Hypothetical schema of the molecular pathways of Cu-enhanced Zn-induced neurotoxicity. Under pathological conditions, such as transient global ischemia and excess Zn and Cu, are secreted into the synaptic cleft. Zn and Ca are then intracellularly translocated via Ca-A/K-R, NMDA-R, and L-VGCC. Elevated [Zn2+]i then triggers the ER stress pathway and stress-activated protein kinase/c-Jun amino-terminal kinase (SAPK/JNK) pathway, resulting in apoptotic neuronal death. Dantrolene, an inhibitor of the ER stress pathway, and SP600125, an inhibitor of the SAPK/JNK signaling pathway, attenuate Cu/Zn neurotoxicity. Zn also inhibits NAD+ and causes energy depletion in the mitochondria. Furthermore, Zn causes elevated [Ca2+]i, which then triggers various neurodegenerative processes. Substances that induce [Ca2+]i elevation (e.g., KCl) enhance Cu/Zn neurotoxicity, whereas substances that inhibit [Ca2+]i elevation (e.g., nimodipine, Al3+, and Gd3+) attenuate the neurotoxicity. It is also possible that Cu influences Zn-induced neurotoxicity because Cu produces reactive oxygen species (ROS), which upregulate the ER stress and SAPK/JNK pathways. Thus, the presence of Cu exacerbates Zn-induced neuronal death. Additionally, seleno-L-methionine (Se-Met) and a conjugated protein consisting of thioredoxin and human serum albumin (HSA-Trx) suppress ROS production and attenuate Cu/Zn neurotoxicity. It is also possible that Cu causes elevated [Ca2+]i and enhances Zn-induced neurotoxicity. Ultimately, the coexistence of Cu and Zn in the same synapse triggers neurodegenerative pathways and eventually induces the pathogenesis of vascular-type senile dementia. Colored circles represent Zn, Cu, and Ca
Paper: Zinc, Copper, and Calcium: A Triangle in the Synapse for the Pathogenesis of Vascular-Type Senile Dementia. Masahiro Kawahara, et al. Biomolecules. 2024 Jul;14(7). PMC11274390, F4
Pathway figure: Hypothetical schema of the molecular pathways of Cu-enhanced Zn-induced neurotoxicity
